Caption: Proposed MeJA signaling pathway and signal crosstalk between MeJA and ABA in Arabidopsis guard cells. MeJA induces ROS and NO production in guard cells. RCN1-regulating PP2As are involved in this step. The major ROS sourses are NAD(P)H oxidases AtrbohD/F. NOS activity seems to be important for MeJA-induced NO production, but genes encoding NOS have not been indentified in plants. ROS and NO evoke guard cell [Ca2+]cyt elevation by Ca2+ influx from apoplast and from intracellular stores, respectively. ICa channels mediate Ca2+ influx from apoplast. Elevated [Ca2+]cyt is sensed by CDPKs including CPK6 and finally activates S-type anion channels. The abi2-1 mutation disrupts ROS-mediated ICa channel activation. The abi2-1 mutation also disrupts NO-dependent signal pathway, but the details are still unclear. Two myrosinases TGG1 and TGG2 are also involved in the signal crosstalk.
Paper: Methyl jasmonate signaling and signal crosstalk between methyl jasmonate and abscisic acid in guard cells. Shintaro Munemasa, et al. Plant Signal Behav. 2011 Jul;6(7):939-941. PMC3257766, F1
Pathway figure: Proposed MeJA signaling pathway and signal crosstalk between MeJA and ABA in Arabidopsis guard cells
